# Probable L,D-transpeptidase YbiS (ybiS, b0819, UniProt P0AAX8)

Organism: Escherichia coli K-12 MG1655
EC: 2.-.-.-
General function: regulation of cell shape
Specific function: Responsible, at least in part, for anchoring of the major outer membrane lipoprotein (Lpp, also known as the Braun lipoprotein) to the peptidoglycan via a meso-diaminopimelyl-L-Lys- bond on the terminal residue of Lpp. Can be oxidized in vivo, its reduction depends preferentially on DsbG, although DsbC is able to partially replace DsbG.

## Gene Ontology
Function: cell wall organization; cysteine-type carboxypeptidase activity; Gram-negative-bacterium-type cell wall biogenesis; peptidoglycan L,D-transpeptidase activity; peptidoglycan-protein cross-linking; periplasmic space; proteolysis; regulation of cell shape; transferase activity, transferring amino-acyl groups; transferase activity, transferring glycosyl groups